# Metabolic pathways (part 35 of 40)
KEGG reference pathway map01100

Further reactions:
- Formamide <=> Hydrogen cyanide. Reaction R01408: Formamide <=> Hydrogen cyanide + H2O [EC 4.2.1.66]. Catalysed by cyanide hydratase (K10675).
- 5-Methylcytosine <=> Thymine. Reaction R01411: 5-Methylcytosine + H2O <=> Thymine + Ammonia [EC 3.5.4.1]. Catalysed by cytosine/creatinine deaminase (codA, K01485); cytosine/creatinine deaminase (FCY1, K03365).
- 1,4-beta-D-Xylan <=> D-Xylose. Reaction R01433: D-Xylose + 1,4-beta-D-Xylan <=> 1,4-beta-D-Xylan + H2O [EC 3.2.1.37]. Catalysed by xylan 1,4-beta-xylosidase (xynB, K01198); xylan 1,4-beta-xylosidase (XYL4, K15920); xylan 1,4-beta-xylosidase (xylA, K22268).
- D-Xylose <=> D-Xylonolactone. Reaction R01429: D-Xylose + NAD+ <=> D-Xylonolactone + NADH + H+ [EC 1.1.1.121, 1.1.1.175]. Catalysed by D-xylose 1-dehydrogenase (NADP+, D-xylono-1,5-lactone-forming) (xdh, K14273); D-xylose 1-dehydrogenase (xylB, K22185).
- D-Xylonolactone <=> D-Xylonate. Reaction R02427: D-Xylonolactone + H2O <=> D-Xylonate [EC 3.1.1.110]. Catalysed by xylono-1,5-lactonase (xylC, K14274).
- D-Xylonate <=> 2-Dehydro-3-deoxy-D-xylonate. Reaction R02429: D-Xylonate <=> 2-Dehydro-3-deoxy-D-xylonate + H2O [EC 4.2.1.82]. Catalysed by D-xylonate dehydratase (xad, K14275); xylonate dehydratase (xylD, K22186); xylonate dehydratase (yjhG, yagF, K22396).
- 2-Dehydro-3-deoxy-D-xylonate <=> Pyruvate. Reaction R01782: 2-Dehydro-3-deoxy-D-xylonate <=> Pyruvate + Glycolaldehyde [EC 4.1.2.28]. Catalysed by 2-dehydro-3-deoxy-D-pentonate aldolase (yjhH, yagE, K22397).
- 2-Dehydro-3-deoxy-D-xylonate <=> D-Arabinonate. Reaction R03032: D-Arabinonate <=> 2-Dehydro-3-deoxy-D-xylonate + H2O [EC 4.2.1.5]. Catalysed by D-arabinonate dehydratase (araD, K01683).
- D-Arabinonate <=> D-Arabinono-1,4-lactone. Reaction R02714: D-Arabinono-1,4-lactone + H2O <=> D-Arabinonate [EC 3.1.1.30]. Enzyme: D-arabinonolactonase.
- D-Arabinono-1,4-lactone <=> D-Arabinose. Reaction R01574: D-Arabinose + NAD+ <=> D-Arabinono-1,4-lactone + NADH + H+ [EC 1.1.1.116, 1.1.1.117]. Catalysed by D-arabinose 1-dehydrogenase (ARA2, K00062); D-arabinose 1-dehydrogenase (ARA1, K00063).
- D-Arabinose <=> alpha-D-Arabinopyranose 1-phosphate. Reaction R12824: ATP + D-Arabinose <=> ADP + alpha-D-Arabinopyranose 1-phosphate [EC 2.7.1.-]. Catalysed by arabinokinase / fucokinase / arabinose-1-phosphate guanylyltransferase / fucose-1-phosphate guanylyltransferase (AFKP80, K25315).
- alpha-D-Arabinopyranose 1-phosphate <=> GDP-D-arabinopyranose. Reaction R12825: GTP + alpha-D-Arabinopyranose 1-phosphate <=> Diphosphate + GDP-D-arabinopyranose [EC 2.7.7.-]. Catalysed by arabinokinase / fucokinase / arabinose-1-phosphate guanylyltransferase / fucose-1-phosphate guanylyltransferase (AFKP80, K25315).
- D-Arabinono-1,4-lactone <=> D-Arabinose. Reaction R01575: D-Arabinose + NADP+ <=> D-Arabinono-1,4-lactone + NADPH + H+ [EC 1.1.1.117, 1.1.1.427]. Catalysed by D-arabinose 1-dehydrogenase (ARA1, K00063); D-arabinose 1-dehydrogenase (NADP+) (araDH, K19590).
- D-Arabinono-1,4-lactone <=> Dehydro-D-arabinono-1,4-lactone. Reaction R02715: D-Arabinono-1,4-lactone + Oxygen <=> Dehydro-D-arabinono-1,4-lactone + Hydrogen peroxide [EC 1.1.3.37]. Catalysed by D-arabinono-1,4-lactone oxidase (ALO, K00107).
- 2-Dehydro-3-deoxy-D-xylonate <=> 2,5-Dioxopentanoate. Reaction R09186: 2-Dehydro-3-deoxy-D-xylonate <=> 2,5-Dioxopentanoate + H2O [EC 4.2.1.141]. Catalysed by 2-dehydro-3-deoxy-D-arabinonate dehydratase (kdaD, xacE, K14259).
- D-Xylose <=> D-Xylonolactone. Reaction R01430: D-Xylose + NADP+ <=> D-Xylonolactone + NADPH + H+ [EC 1.1.1.179]. Catalysed by dihydrodiol dehydrogenase / D-xylose 1-dehydrogenase (NADP) (DHDH, K00078); D-xylose 1-dehydrogenase (NADP+, D-xylono-1,5-lactone-forming) (xdh, K14273); D-xylose 1-dehydrogenase (NADP+, D-xylono-1,5-lactone-forming) (XYD1, K28750).
- D-Xylose <=> Xylitol. Reaction R01431: Xylitol + NADP+ <=> D-Xylose + NADPH + H+ [EC 1.1.1.21, 1.1.1.307, 1.1.1.431]. Catalysed by aldehyde reductase (AKR1B, K00011); D-xylose reductase (XYL1, XYRA, K17743).
- Reaction R01432: D-Xylose <=> D-Xylulose [EC 5.3.1.5]. Catalysed by xylose isomerase (xylA, K01805).
- D-Xylose <=> Xylitol. Reaction R07152: Xylitol + Oxygen <=> D-Xylose + Hydrogen peroxide [EC 1.1.3.41]. Catalysed by alditol oxidase (xyoA, aldO, K00594).
- D-Xylose <=> Xylitol. Reaction R09477: Xylitol + NAD+ <=> D-Xylose + NADH + H+ [EC 1.1.1.307, 1.1.1.430]. Catalysed by D-xylose reductase (XYL1, XYRA, K17743).
- D-Xylose <=> D-Xylono-1,4-lactone. Reaction R12643: D-Xylose + NADP+ <=> D-Xylono-1,4-lactone + NADPH + H+ [EC 1.1.1.424]. Catalysed by D-xylose 1-dehydrogenase (NADP+, D-xylono-1,4-lactone-forming) (xacA, K24442).
- D-Xylono-1,4-lactone <=> D-Xylonate. Reaction R02428: D-Xylono-1,4-lactone + H2O <=> D-Xylonate [EC 3.1.1.68]. Catalysed by D-xylono/L-arabinono-1,4-lactonase (xacC, K24443).
- alpha-D-Xylose 1-phosphate <=> UDP-D-xylose. Reaction R01471: UTP + alpha-D-Xylose 1-phosphate <=> Diphosphate + UDP-D-xylose [EC 2.7.7.11, 2.7.7.64]. Catalysed by UDP-sugar pyrophosphorylase (USP, K12447).
- Cob(I)alamin <=> Cobamide coenzyme. Reaction R01492: ATP + Cob(I)alamin <=> Triphosphate + Cobamide coenzyme [EC 2.5.1.154, 2.5.1.17]. Catalysed by cob(I)alamin adenosyltransferase (MMAB, pduO, K00798); ethanolamine utilization cobalamin adenosyltransferase (eutT, K04032); cob(I)alamin adenosyltransferase (cobA, btuR, K19221).
- 2-Amino-2-deoxy-D-gluconate <=> 2-Dehydro-3-deoxy-D-gluconate. Reaction R01544: 2-Amino-2-deoxy-D-gluconate <=> 2-Dehydro-3-deoxy-D-gluconate + Ammonia [EC 4.3.1.9]. Catalysed by glucosaminate ammonia-lyase (K22345).
- Deoxycytidine <=> dCMP. Reaction R01664: dCMP + H2O <=> Deoxycytidine + Orthophosphate [EC 3.1.3.5, 3.1.3.89, 3.1.3.-]. Catalysed by 5'-nucleotidase (K01081); 5'-nucleotidase (nagD, K02566); 5'/3'-nucleotidase (surE, K03787); 5'-nucleotidase (yfdR, K06952); 5'-deoxynucleotidase (YGK1, HDDC2, K07023); 2',3'-cyclic-nucleotide 2'-phosphodiesterase / 3'-nucleotidase / 5'-nucleotidase (yfkN, K08693); 5'-deoxynucleotidase (yfbR, K08722); pyrimidine 5'-nucleotidase (yjjG, K08723); 5'-nucleotidase / UDP-sugar diphosphatase (ushA, K11751); 5'-nucleotidase (NT5E, CD73, K19970); pyrimidine 5'-nucleotidase (pynA, K25434).
- Deoxycytidine <=> dCMP. Reaction R01666: ATP + Deoxycytidine <=> ADP + dCMP [EC 2.7.1.145, 2.7.1.213, 2.7.1.74]. Catalysed by deoxycitidine/deoxyadenosine/deoxyguanosine kinase (DCK, K00893); deoxynucleoside kinase (dnk, K05961); deoxyadenosine/deoxycytidine kinase (dck, K15519).
- Butanoylphosphate <=> Butanoic acid. Reaction R01688: ATP + Butanoic acid <=> ADP + Butanoylphosphate [EC 2.7.2.7]. Catalysed by butyrate kinase (buk, K00929).
- Butanoic acid <=> Butanoyl-CoA. Reaction R01176: ATP + Butanoic acid + CoA <=> AMP + Diphosphate + Butanoyl-CoA [EC 6.2.1.2]. Catalysed by medium-chain acyl-CoA synthetase (ACSM, K01896); acetate/butyrate---CoA ligase (AAE7, ACN1, K01913); medium-chain acyl-CoA ligase / lipoate-activating enzyme (ACSM1, LAE, K23756).
- Butanoic acid <=> Butanoyl-CoA. Reaction R01179: Butanoyl-CoA + Acetate <=> Butanoic acid + Acetyl-CoA [EC 2.8.3.8]. Catalysed by acetate CoA/acetoacetate CoA-transferase alpha subunit (atoD, K01034); acetate CoA/acetoacetate CoA-transferase beta subunit (atoA, K01035); acetate CoA-transferase (ydiF, K19709).
- Pyridoxal <=> Pyridoxine. Reaction R01708: Pyridoxine + NADP+ <=> Pyridoxal + NADPH + H+ [EC 1.1.1.65]. Catalysed by pyridoxine 4-dehydrogenase (K05275).
- Pyridoxal <=> 4-Pyridoxate. Reaction R01709: Pyridoxal + Oxygen + H2O <=> 4-Pyridoxate + Hydrogen peroxide [EC 1.2.3.1, 1.2.3.8]. Catalysed by aldehyde oxidase (AOX, K00157).
- Pyridoxal <=> Pyridoxamine. Reaction R01710: Pyridoxamine + H2O + Oxygen <=> Pyridoxal + Ammonia + Hydrogen peroxide [EC 1.4.3.5]. Catalysed by pyridoxamine 5'-phosphate oxidase (pdxH, PNPO, K00275).
- Pyridoxal <=> Pyridoxine. Reaction R01711: Pyridoxine + Oxygen <=> Pyridoxal + Hydrogen peroxide [EC 1.1.3.12, 1.4.3.5]. Catalysed by pyridoxamine 5'-phosphate oxidase (pdxH, PNPO, K00275); pyridoxine 4-oxidase (pno, K18607).
- (R)-Lactaldehyde <=> (R)-Lactate. Reaction R01735: (R)-Lactaldehyde + NAD+ + H2O <=> (R)-Lactate + NADH + H+ [EC 1.2.1.23]. Enzyme: 2-oxoaldehyde dehydrogenase (NAD+).
- (R)-S-Lactoylglutathione <=> (R)-Lactate. Reaction R01736: (R)-S-Lactoylglutathione + H2O <=> Glutathione + (R)-Lactate [EC 3.1.2.6]. Catalysed by hydroxyacylglutathione hydrolase (gloB, gloC, K01069).
- 2-Keto-D-gluconic acid <=> D-Gluconic acid. Reaction R01739: D-Gluconic acid + NADP+ <=> 2-Keto-D-gluconic acid + NADPH + H+ [EC 1.1.1.215]. Catalysed by glyoxylate/hydroxypyruvate/2-ketogluconate reductase (ghrB, K00090); 2-ketogluconate reductase (K22229).
- 2-Keto-D-gluconic acid <=> D-Gluconic acid. Reaction R01741: D-Gluconic acid + FAD <=> 2-Keto-D-gluconic acid + FADH2 [EC 1.1.99.3]. Catalysed by gluconate 2-dehydrogenase alpha chain (K06151); gluconate 2-dehydrogenase gamma chain (K06152); gluconate 2-dehydrogenase (acceptor) , cytochrome c subunit (K06150).
- O-Acetyl-L-homoserine <=> L-Homoserine. Reaction R01776: Acetyl-CoA + L-Homoserine <=> CoA + O-Acetyl-L-homoserine [EC 2.3.1.31]. Catalysed by homoserine O-acetyltransferase/O-succinyltransferase (metX, K00641); homoserine O-succinyltransferase/O-acetyltransferase (metA, K00651); serine/homoserine O-acetyltransferase (dcsE, K19726).
- D-Sorbitol <=> alpha-D-Glucose. Reaction R01787: D-Sorbitol + NADP+ <=> alpha-D-Glucose + NADPH + H+ [EC 1.1.1.21]. Catalysed by aldehyde reductase (AKR1B, K00011).
- Sedoheptulose <=> Sedoheptulose 7-phosphate. Reaction R01844: ATP + Sedoheptulose <=> ADP + Sedoheptulose 7-phosphate [EC 2.7.1.14]. Catalysed by sedoheptulokinase (SHPK, K11214).
- Quinate <=> 3-Dehydroquinate. Reaction R01872: Quinate + NAD+ <=> 3-Dehydroquinate + NADH + H+ [EC 1.1.1.24, 1.1.1.282]. Catalysed by quinate/shikimate dehydrogenase (ydiB, K05887); quinate dehydrogenase (QUTB, QA-3, K09484); quinate/shikimate dehydrogenase (NAD+) (qsuD, K25901).
- Quinate <=> 3-Dehydroquinate. Reaction R01873: Quinate + PQQ <=> PQQH2 + 3-Dehydroquinate [EC 1.1.5.8]. Catalysed by quinate dehydrogenase (quinone) (quiA, K05358).
- ADP-ribose <=> alpha-D-Ribose 1-phosphate. Reaction R01885: ADP-ribose + H2O <=> alpha-D-Ribose 1-phosphate + AMP [EC 3.6.1.21]. Catalysed by ADP-sugar diphosphatase (NUDX14, K18447).
- Glutathionylspermidine <=> Spermidine + Glutathione. Reaction R01917: ATP + Glutathione + Spermidine <=> ADP + Orthophosphate + Glutathionylspermidine [EC 6.3.1.8, 6.3.1.9]. Catalysed by glutathionylspermidine amidase/synthetase (gsp, K01460); trypanothione synthetase/amidase (TRYS, K01833); glutathionylspermidine synthase (GSP, K01917).
- Glutathionylspermidine <=> Spermidine + Glutathione. Reaction R01918: Glutathionylspermidine + H2O <=> Glutathione + Spermidine [EC 3.5.1.78, 3.5.1.-]. Catalysed by glutathionylspermidine amidase/synthetase (gsp, K01460); trypanothione synthetase/amidase (TRYS, K01833).
- Trithionate <=> Thiosulfate. Reaction R01930: Trithionate + H2O <=> Thiosulfate + Sulfate [EC 3.12.1.1]. Enzyme: trithionate hydrolase.
- D-Glucosamine <=> D-Glucosamine 6-phosphate. Reaction R01961: ATP + D-Glucosamine <=> ADP + D-Glucosamine 6-phosphate [EC 2.7.1.1, 2.7.1.8]. Catalysed by hexokinase (HK, K00844); glucosamine kinase (gspK, K18676).
- D-Glucosamine <=> D-Glucosaminide. Reaction R01966: D-Glucosamine + D-Glucosaminide <=> D-Glucosaminide + H2O [EC 3.2.1.165]. Catalysed by exo-1,4-beta-D-glucosaminidase (csxA, K15855).
- Sabinene hydrate <=> Geranyl diphosphate. Reaction R02006: Geranyl diphosphate + H2O <=> Sabinene hydrate + Diphosphate [EC 4.2.3.11]. Enzyme: 4.6.1.10 Transferred to.
- Reaction R02007: (+)-Bornyl diphosphate <=> Geranyl diphosphate [EC 5.5.1.8]. Catalysed by bornyl diphosphate synthase (K15098).
- (S)-Limonene <=> Geranyl diphosphate. Reaction R02013: Geranyl diphosphate <=> (S)-Limonene + Diphosphate [EC 4.2.3.16]. Catalysed by (4S)-limonene synthase (K15088); (-)-camphene/tricyclene/(4S)-limonene/myrcene synthase (TPS3, K21925); (+)-alpha-terpineol/(4S)-limonene synthase (TPS1, K21926).
- O-Acetyl-L-homoserine <=> L-Homocysteine. Reaction R02026: O-Acetyl-L-homoserine + Thiosulfate + Thioredoxin + H+ <=> L-Homocysteine + Sulfite + Thioredoxin disulfide + Acetate. Catalysed by cystathionine gamma-synthase (metB, K01739); O-acetylhomoserine (thiol)-lyase (metY, K01740).
- Casbene <=> Geranylgeranyl diphosphate. Reaction R02064: Geranylgeranyl diphosphate <=> Casbene + Diphosphate [EC 4.2.3.8]. Catalysed by casbene synthase (K12929).
- 11-cis-Retinal <=> Retinal. Reaction R02126: Retinal <=> 11-cis-Retinal.
- Histamine <=> Imidazole-4-acetaldehyde. Reaction R02150: Histamine + Oxygen + H2O <=> Imidazole-4-acetaldehyde + Ammonia + Hydrogen peroxide [EC 1.4.3.22]. Catalysed by diamine oxidase (AOC1, ABP1, K11182).
- Imidazole-4-acetaldehyde <=> Imidazole-4-acetate. Reaction R04065: Imidazole-4-acetaldehyde + NAD+ + H2O <=> Imidazole-4-acetate + NADH + H+ [EC 1.2.1.3]. Catalysed by aldehyde dehydrogenase (NAD+) (ALDH, K00128); aldehyde dehydrogenase family 9 member A1 (ALDH9A1, K00149); aldehyde dehydrogenase family 7 member A1 (ALDH7A1, K14085).
- Imidazole-4-acetate <=> 4-Imidazolone-5-acetate. Reaction R04066: Imidazole-4-acetate + Oxygen + NADH + H+ <=> 4-Imidazolone-5-acetate + NAD+ + H2O [EC 1.14.13.5]. Enzyme: imidazoleacetate 4-monooxygenase.
- Histamine <=> N-Methylhistamine. Reaction R02155: S-Adenosyl-L-methionine + Histamine <=> S-Adenosyl-L-homocysteine + N-Methylhistamine [EC 2.1.1.8]. Catalysed by histamine N-methyltransferase (HNMT, K00546).
- N-Methylhistamine <=> Methylimidazole acetaldehyde. Reaction R04674: N-Methylhistamine + H2O + Oxygen <=> Methylimidazole acetaldehyde + Ammonia + Hydrogen peroxide [EC 1.4.3.22, 1.4.3.4]. Catalysed by monoamine oxidase (MAO, aofH, K00274); diamine oxidase (AOC1, ABP1, K11182).
- Methylimidazole acetaldehyde <=> Methylimidazoleacetic acid. Reaction R04996: Methylimidazole acetaldehyde + NAD+ + H2O <=> Methylimidazoleacetic acid + NADH + H+ [EC 1.2.1.5]. Catalysed by aldehyde dehydrogenase (NAD(P)+) (ALDH3, K00129).
- Mannitol <=> D-Mannitol 1-phosphate. Reaction R02167: D-Mannitol 1-phosphate + H2O <=> Mannitol + Orthophosphate [EC 3.1.3.22]. Catalysed by mannitol-1-/sugar-/sorbitol-6-phosphatase (hxpA, K19270); mannitol-1-/sugar-/sorbitol-6-/2-deoxyglucose-6-phosphatase (hxpB, K24204).
- D-Mannitol 1-phosphate <=> D-Fructose 6-phosphate. Reaction R00758: D-Mannitol 1-phosphate + NAD+ <=> D-Fructose 6-phosphate + NADH + H+ [EC 1.1.1.17]. Catalysed by mannitol-1-phosphate 5-dehydrogenase (mtlD, K00009).
- 5alpha-Pregnane-3,20-dione <=> Progesterone. Reaction R02208: 5alpha-Pregnane-3,20-dione + NADP+ <=> Progesterone + NADPH + H+ [EC 1.3.1.22]. Catalysed by 3-oxo-5-alpha-steroid 4-dehydrogenase 1 (SRD5A1, K12343); 3-oxo-5-alpha-steroid 4-dehydrogenase 2 (SRD5A2, K12344); 3-oxo-5-alpha-steroid 4-dehydrogenase 3 / polyprenol reductase (SRD5A3, K12345).
- Reaction R02244: trans-Aconitate <=> cis-Aconitate [EC 5.3.3.7]. Catalysed by aconitate Delta-isomerase (ADI1, K22002); aconitate Delta-isomerase (ais, K22003).
- Propane-1,2-diol <=> (S)-Lactaldehyde. Reaction R02257: Propane-1,2-diol + NAD+ <=> (S)-Lactaldehyde + NADH + H+ [EC 1.1.1.77]. Catalysed by lactaldehyde reductase (fucO, K00048).
- (S)-Lactaldehyde <=> (S)-Lactate. Reaction R01446: (S)-Lactaldehyde + NAD+ + H2O <=> (S)-Lactate + NADH + H+ [EC 1.2.1.22]. Catalysed by lactaldehyde dehydrogenase / glycolaldehyde dehydrogenase (aldA, K07248); lactaldehyde dehydrogenase (K19266).
- (S)-Lactaldehyde <=> Methylglyoxal. Reaction R02260: (S)-Lactaldehyde + NADP+ <=> Methylglyoxal + NADPH + H+ [EC 1.1.1.283, 1.2.1.49]. Catalysed by NADPH-dependent methylglyoxal reductase (GRE2, K17741); methylglyoxal/glyoxal reductase (yvgN, K23257).
- (S)-Lactaldehyde <=> Methylglyoxal. Reaction R10715: (S)-Lactaldehyde + NAD+ <=> Methylglyoxal + NADH + H+ [EC 1.1.1.6]. Catalysed by glycerol dehydrogenase (gldA, K00005).
- Prostaglandin F2alpha <=> Prostaglandin H2. Reaction R02264: Prostaglandin H2 + NADPH + H+ <=> Prostaglandin F2alpha + NADP+ [EC 1.1.1.-]. Catalysed by 9,11-endoperoxide prostaglandin H2 reductase (PGFS, K23486).
- Prostaglandin H2 <=> Prostaglandin G2. Reaction R00073: Prostaglandin H2 + Acceptor + H2O <=> Prostaglandin G2 + Reduced acceptor [EC 1.14.99.1]. Catalysed by prostaglandin-endoperoxide synthase 1 (PTGS1, COX1, K00509); prostaglandin-endoperoxide synthase 2 (PTGS2, COX2, K11987).
- Prostaglandin G2 <=> Arachidonate. Reaction R01590: Arachidonate + 2 Oxygen <=> Prostaglandin G2 [EC 1.14.99.1]. Catalysed by prostaglandin-endoperoxide synthase 1 (PTGS1, COX1, K00509); prostaglandin-endoperoxide synthase 2 (PTGS2, COX2, K11987).
- Arachidonate <=> Phosphatidylcholine. Reaction R01317: Phosphatidylcholine + H2O <=> 1-Acyl-sn-glycero-3-phosphocholine + Arachidonate [EC 3.1.1.4]. Catalysed by secretory phospholipase A2 (PLA2G, SPLA2, K01047); phospholipase A1/A2 (pldA, K01058); phospholipase B1, membrane-associated (PLB1, PLB, K14621); TAG lipase / steryl ester hydrolase / phospholipase A2 / LPA acyltransferase (TGL4, K14674); cytosolic phospholipase A2 (PLA2G4, CPLA2, K16342); calcium-independent phospholipase A2 (PLA2G6, IPLA2, K16343); HRAS-like suppressor 3 (PLA2G16, K16817).
- Arachidonate <=> 12(S)-HPETE. Reaction R01596: Arachidonate + Oxygen <=> 12(S)-HPETE [EC 1.13.11.31]. Catalysed by arachidonate 12-lipoxygenase (ALOX12, K00458).
- Reaction R07039: 12(S)-HPETE <=> Hepoxilin A3 [EC 5.4.4.7]. Catalysed by hydroperoxy icosatetraenoate dehydratase/isomerase (ALOXE3, K18684).
- Reaction R07040: 12(S)-HPETE <=> Hepoxilin B3 [EC 5.4.4.7, 5.4.4.-]. Catalysed by hydroperoxy icosatetraenoate dehydratase/isomerase (ALOXE3, K18684).
- Arachidonate <=> 12(R)-HPETE. Reaction R07038: Arachidonate + Oxygen <=> 12(R)-HPETE [EC 1.13.11.-]. Catalysed by arachidonate 12-lipoxygenase (R-type) (ALOX12B, K08021).
- Arachidonate <=> 14,15-EET. Reaction R07048: Arachidonate + Oxygen + NADPH + H+ <=> 14,15-EET + NADP+ + H2O [EC 1.14.14.1, 1.14.14.-]. Catalysed by cytochrome P450 family 2 subfamily B (CYP2B, K07412); cytochrome P450 family 2 subfamily C (CYP2C, K07413); cytochrome P450 family 2 subfamily J (CYP2J, K07418); cytochrome P450 family 2 subfamily B6 (CYP2B6, K17709); cytochrome P450 family 2 subfamily C8 (CYP2C8, K17718); cytochrome P450 family 2 subfamily C9 (CYP2C9, K17719).
- 14,15-EET <=> 14,15-DHET. Reaction R07108: 14,15-EET + H2O <=> 14,15-DHET [EC 3.3.2.10]. Catalysed by soluble epoxide hydrolase / lipid-phosphate phosphatase (EPHX2, K08726).
- Arachidonate <=> 11,12-EET. Reaction R07050: Arachidonate + Oxygen + NADPH + H+ <=> 11,12-EET + NADP+ + H2O [EC 1.14.14.1, 1.14.14.-]. Catalysed by cytochrome P450 family 2 subfamily B (CYP2B, K07412); cytochrome P450 family 2 subfamily C (CYP2C, K07413); cytochrome P450 family 2 subfamily J (CYP2J, K07418); long-chain fatty acid omega-monooxygenase (CYP4A, K07425); cytochrome P450 family 2 subfamily B6 (CYP2B6, K17709); cytochrome P450 family 2 subfamily C8 (CYP2C8, K17718); cytochrome P450 family 2 subfamily C9 (CYP2C9, K17719).
- 11,12-EET <=> 11,12-DHET. Reaction R07109: 11,12-EET + H2O <=> 11,12-DHET [EC 3.3.2.10]. Catalysed by soluble epoxide hydrolase / lipid-phosphate phosphatase (EPHX2, K08726).
- Arachidonate <=> 8,9-EET. Reaction R07051: Arachidonate + Oxygen + NADPH + H+ <=> 8,9-EET + NADP+ + H2O [EC 1.14.14.1, 1.14.14.-]. Catalysed by cytochrome P450 family 2 subfamily B (CYP2B, K07412); cytochrome P450 family 2 subfamily C (CYP2C, K07413); cytochrome P450 family 2 subfamily J (CYP2J, K07418); cytochrome P450 family 2 subfamily B6 (CYP2B6, K17709); cytochrome P450 family 2 subfamily C9 (CYP2C9, K17719).
- 8,9-EET <=> 8,9-DHET. Reaction R07110: 8,9-EET + H2O <=> 8,9-DHET [EC 3.3.2.10]. Catalysed by soluble epoxide hydrolase / lipid-phosphate phosphatase (EPHX2, K08726).
- Arachidonate <=> 5,6-EET. Reaction R07052: Arachidonate + Oxygen + NADPH + H+ <=> 5,6-EET + NADP+ + H2O [EC 1.14.14.1, 1.14.14.-]. Catalysed by cytochrome P450 family 2 subfamily B (CYP2B, K07412); cytochrome P450 family 2 subfamily C (CYP2C, K07413); cytochrome P450 family 2 subfamily J (CYP2J, K07418); cytochrome P450 family 2 subfamily B6 (CYP2B6, K17709).
- 5,6-EET <=> 5,6-DHET. Reaction R07111: 5,6-EET + H2O <=> 5,6-DHET [EC 3.3.2.10]. Catalysed by soluble epoxide hydrolase / lipid-phosphate phosphatase (EPHX2, K08726).
- Arachidonate <=> 8(S)-HPETE. Reaction R07053: Arachidonate + Oxygen <=> 8(S)-HPETE [EC 1.13.11.-]. Catalysed by arachidonate 15-lipoxygenase (second type) / 8-lipoxygenase (S-type) (ALOX15B, K08022).
- Reaction R02267: Prostaglandin H2 <=> Prostaglandin I2 [EC 5.3.99.4]. Catalysed by prostacyclin synthase (PTGIS, CYP8A, K01831).
- Prostaglandin I2 <=> 6-Keto-prostaglandin F1alpha. Reaction R03521: Prostaglandin I2 + H2O <=> 6-Keto-prostaglandin F1alpha. Non-enzymatic.
- 6-Keto-prostaglandin F1alpha <=> 6-Keto-prostaglandin E1. Reaction R05059: 6-Keto-prostaglandin F1alpha + Acceptor <=> 6-Keto-prostaglandin E1 + Reduced acceptor.
- Prostaglandin D2 <=> Prostaglandin H2. Reaction R02266: Prostaglandin H2 <=> Prostaglandin D2 [EC 5.3.99.2]. Catalysed by prostaglandin-H2 D-isomerase (PTGDS, K01830); prostaglandin-H2 D-isomerase / glutathione transferase (HPGDS, K04097).
- Thromboxane A2 <=> Prostaglandin H2. Reaction R02268: Prostaglandin H2 <=> Thromboxane A2 [EC 5.3.99.5]. Catalysed by thromboxane-A synthase (TBXAS1, CYP5A, K01832).
- 5-Acetamidopentanoate <=> 5-Aminopentanoate. Reaction R02276: 5-Acetamidopentanoate + H2O <=> Acetate + 5-Aminopentanoate [EC 3.5.1.63]. Enzyme: 4-acetamidobutyrate deacetylase.
- Nicotinamide-beta-riboside <=> Nicotinamide. Reaction R02294: Nicotinamide-beta-riboside + Orthophosphate <=> Nicotinamide + alpha-D-Ribose 1-phosphate [EC 2.4.2.1]. Catalysed by purine-nucleoside phosphorylase (punA, PNP, K03783); purine-nucleoside phosphorylase (deoD, K03784).
- Nicotinamide-beta-riboside <=> Nicotinamide D-ribonucleotide. Reaction R02323: Nicotinamide D-ribonucleotide + H2O <=> Nicotinamide-beta-riboside + Orthophosphate [EC 3.1.3.5, 3.1.3.-]. Catalysed by 5'-nucleotidase (K01081); 5'-nucleotidase (nagD, K02566); 5'/3'-nucleotidase (surE, K03787); 2',3'-cyclic-nucleotide 2'-phosphodiesterase / 3'-nucleotidase / 5'-nucleotidase (yfkN, K08693); 5'-nucleotidase / UDP-sugar diphosphatase (ushA, K11751); IMP and pyridine-specific 5'-nucleotidase (ISN1, K18550); pyrimidine and pyridine-specific 5'-nucleotidase (SDT1, K18551); 5'-nucleotidase (NT5E, CD73, K19970).
- Nicotinamide D-ribonucleotide <=> NAD+. Reaction R00103: NAD+ + H2O <=> AMP + Nicotinamide D-ribonucleotide [EC 3.6.1.22, 3.6.1.9]. Catalysed by ectonucleotide pyrophosphatase/phosphodiesterase family member 1/3 (ENPP1_3, CD203, K01513); NAD+ diphosphatase (NUDT12_13, nudC, K03426); nucleoside triphosphate diphosphatase (mazG, K04765).
- Nicotinamide D-ribonucleotide <=> NAD+. Reaction R00137: ATP + Nicotinamide D-ribonucleotide <=> Diphosphate + NAD+ [EC 2.7.7.1, 2.7.7.18]. Catalysed by nicotinamide-nucleotide adenylyltransferase (nadM, K00952); nicotinate-nucleotide adenylyltransferase (nadD, K00969); nicotinamide mononucleotide adenylyltransferase (NMNAT, K06210); HTH-type transcriptional regulator, transcriptional repressor of NAD biosynthesis genes (nadR, K06211); bifunctional NMN adenylyltransferase/nudix hydrolase (nadM, K13522); nicotinamide-nucleotide adenylyltransferase (POF1, K19785).
- Nicotinamide D-ribonucleotide <=> Nicotinamide. Reaction R01271: Nicotinamide D-ribonucleotide + Diphosphate <=> Nicotinamide + 5-Phospho-alpha-D-ribose 1-diphosphate [EC 2.4.2.12]. Catalysed by nicotinamide phosphoribosyltransferase (NAMPT, K03462).
- Nicotinamide D-ribonucleotide <=> Nicotinate D-ribonucleotide. Reaction R02322: Nicotinamide D-ribonucleotide + H2O <=> Nicotinate D-ribonucleotide + Ammonia [EC 3.5.1.42]. Catalysed by nicotinamide-nucleotide amidase (pncC, K03742); nicotinamide-nucleotide amidase (pncC, K03743).
- Nicotinamide-beta-riboside <=> Nicotinamide D-ribonucleotide. Reaction R02324: ATP + Nicotinamide-beta-riboside <=> ADP + Nicotinamide D-ribonucleotide [EC 2.7.1.22]. Catalysed by HTH-type transcriptional regulator, transcriptional repressor of NAD biosynthesis genes (nadR, K06211); nicotinamide/nicotinate riboside kinase (NRK1_2, K10524).
- Propane-1,2-diol <=> Propanal. Reaction R02376: Propane-1,2-diol <=> Propanal + H2O [EC 4.2.1.28]. Catalysed by propanediol dehydratase large subunit (pduC, K01699); propanediol dehydratase medium subunit (pduD, K13919); propanediol dehydratase small subunit (pduE, K13920).
- Propane-1-ol <=> Propanal. Reaction R02377: Propane-1-ol + NAD+ <=> Propanal + NADH + H+ [EC 1.1.1.202]. Catalysed by 1,3-propanediol dehydrogenase (dhaT, K00086); 1-propanol dehydrogenase (pduQ, K13921).
- Bilirubin <=> Bilirubin beta-diglucuronide. Reaction R02389: 2 UDP-glucuronate + Bilirubin <=> 2 UDP + Bilirubin beta-diglucuronide [EC 2.4.1.17]. Catalysed by glucuronosyltransferase (UGT, K00699).
- Bilirubin <=> Biliverdin. Reaction R02391: Bilirubin + NAD+ <=> Biliverdin + NADH + H+ [EC 1.3.1.24]. Catalysed by biliverdin reductase (BLVRA, bvdR, K00214); biliverdin reductase / flavin reductase (BLVRB, K05901).
- Bilirubin <=> Biliverdin. Reaction R02393: Bilirubin + NADP+ <=> Biliverdin + NADPH + H+ [EC 1.3.1.24]. Catalysed by biliverdin reductase (BLVRA, bvdR, K00214); biliverdin reductase / flavin reductase (BLVRB, K05901).
- (R)-Malate <=> Maleic acid. Reaction R02419: (R)-Malate <=> Maleic acid + H2O [EC 4.2.1.31]. Enzyme: maleate hydratase.
- Reaction R02437: L-Rhamnose <=> L-Rhamnulose [EC 5.3.1.14]. Catalysed by L-rhamnose isomerase (rhaA, K01813); L-rhamnose isomerase / sugar isomerase (rhaA, K01820).
- L-Rhamnulose <=> L-Rhamnulose 1-phosphate. Reaction R03014: ATP + L-Rhamnulose <=> ADP + L-Rhamnulose 1-phosphate [EC 2.7.1.5]. Catalysed by rhamnulokinase (rhaB, K00848).
- L-Rhamnulose 1-phosphate <=> Glycerone phosphate. Reaction R02263: L-Rhamnulose 1-phosphate <=> Glycerone phosphate + (S)-Lactaldehyde [EC 4.1.2.19]. Catalysed by rhamnulose-1-phosphate aldolase (rhaD, K01629).
- Reaction R02438: L-Rhamnose <=> L-Rhamnofuranose.
- L-Rhamnofuranose <=> L-Rhamnono-1,4-lactone. Reaction R03942: L-Rhamnofuranose + NAD+ <=> L-Rhamnono-1,4-lactone + NADH + H+ [EC 1.1.1.173]. Catalysed by L-rhamnose 1-dehydrogenase (LRA1, K18337).
- L-Rhamnono-1,4-lactone <=> L-Rhamnonate. Reaction R03772: L-Rhamnono-1,4-lactone + H2O <=> L-Rhamnonate [EC 3.1.1.65]. Catalysed by L-rhamnono-1,4-lactonase (LRA2, K18338).
- L-Rhamnonate <=> 2-Dehydro-3-deoxy-L-rhamnonate. Reaction R03774: L-Rhamnonate <=> 2-Dehydro-3-deoxy-L-rhamnonate + H2O [EC 4.2.1.90]. Catalysed by L-rhamnonate dehydratase (LRA3, rhmD, K12661).
- 2-Dehydro-3-deoxy-L-rhamnonate <=> (S)-Lactaldehyde. Reaction R02261: 2-Dehydro-3-deoxy-L-rhamnonate <=> (S)-Lactaldehyde + Pyruvate [EC 4.1.2.53]. Catalysed by 2-dehydro-3-deoxy-L-rhamnonate aldolase (rhmA, K12660); 2-keto-3-deoxy-L-rhamnonate aldolase (LRA4, K18339).
- 2-Dehydro-3-deoxy-L-rhamnonate <=> 2,4-Diketo-3-deoxy-L-fuconate. Reaction R11339: 2-Dehydro-3-deoxy-L-rhamnonate + NAD+ <=> 2,4-Diketo-3-deoxy-L-fuconate + NADH + H+ [EC 1.1.1.401]. Catalysed by 2-dehydro-3-deoxy-L-rhamnonate dehydrogenase (NAD+) (lra5, K21883).
- 2,4-Diketo-3-deoxy-L-fuconate <=> (S)-Lactate. Reaction R10691: 2,4-Diketo-3-deoxy-L-fuconate + H2O <=> (S)-Lactate + Pyruvate [EC 3.7.1.26]. Catalysed by 2,4-didehydro-3-deoxy-L-rhamnonate hydrolase (lra6, K18336).
- Cysteamine <=> Hypotaurine. Reaction R02467: Cysteamine + Oxygen <=> Hypotaurine [EC 1.13.11.19]. Catalysed by cysteamine dioxygenase (ADO, K10712).
- Deoxycytidine <=> Deoxyuridine. Reaction R02485: Deoxycytidine + H2O <=> Deoxyuridine + Ammonia [EC 3.5.4.5]. Catalysed by cytidine deaminase (cdd, CDA, K01489); cytidine deaminase (CDADC1, K28865).
- Deoxyuridine <=> dUMP. Reaction R02099: ATP + Deoxyuridine <=> ADP + dUMP [EC 2.7.1.145, 2.7.1.21]. Catalysed by thymidine kinase (tdk, TK, K00857); deoxynucleoside kinase (dnk, K05961).
- Deoxyuridine <=> dUMP. Reaction R02102: dUMP + H2O <=> Deoxyuridine + Orthophosphate [EC 3.1.3.5, 3.1.3.89, 3.1.3.-]. Catalysed by 5'-nucleotidase (K01081); 5'-nucleotidase (nagD, K02566); 5'/3'-nucleotidase (surE, K03787); 5'-nucleotidase (yfdR, K06952); 5'-deoxynucleotidase (YGK1, HDDC2, K07023); 2',3'-cyclic-nucleotide 2'-phosphodiesterase / 3'-nucleotidase / 5'-nucleotidase (yfkN, K08693); 5'-deoxynucleotidase (yfbR, K08722); pyrimidine 5'-nucleotidase (yjjG, K08723); 5'-nucleotidase / UDP-sugar diphosphatase (ushA, K11751); 5'-nucleotidase (NT5E, CD73, K19970); pyrimidine 5'-nucleotidase (pynA, K25434).
- Deoxyuridine <=> Uracil. Reaction R02484: Deoxyuridine + Orthophosphate <=> Uracil + 2-Deoxy-D-ribose 1-phosphate [EC 2.4.2.2, 2.4.2.3, 2.4.2.4, 2.4.2.1]. Catalysed by pyrimidine-nucleoside phosphorylase (pdp, K00756); uridine phosphorylase (udp, UPP, K00757); thymidine phosphorylase (deoA, TYMP, K00758); purine-nucleoside phosphorylase (punA, PNP, K03783); purine-nucleoside phosphorylase (deoD, K03784).
- Cinnamaldehyde <=> Cinnamoyl-CoA. Reaction R02506: Cinnamaldehyde + CoA + NADP+ <=> Cinnamoyl-CoA + NADPH + H+ [EC 1.2.1.44]. Catalysed by cinnamoyl-CoA reductase (CCR, K09753).
- Cinnamoyl-CoA <=> trans-Cinnamate. Reaction R02255: ATP + trans-Cinnamate + CoA <=> AMP + Diphosphate + Cinnamoyl-CoA [EC 6.2.1.12]. Catalysed by 4-coumarate--CoA ligase (K01904).
- (R)-Lactaldehyde <=> Methylglyoxal. Reaction R02527: (R)-Lactaldehyde + NAD+ <=> Methylglyoxal + NADH + H+ [EC 1.1.1.78, 1.1.1.79]. Catalysed by glyoxylate/hydroxypyruvate reductase (GRHPR, K00049); glyoxylate/hydroxypyruvate reductase (ghrA, K12972).
- (R)-S-Lactoylglutathione <=> Methylglyoxal. Reaction R02530: (R)-S-Lactoylglutathione <=> Glutathione + Methylglyoxal [EC 4.4.1.5]. Catalysed by lactoylglutathione lyase (GLO1, gloA, K01759).
- Reaction R02546: (R,R)-Tartaric acid <=> meso-Tartaric acid [EC 5.1.2.5]. Enzyme: tartrate epimerase.
- meso-Tartaric acid <=> Dihydroxyfumarate. Reaction R02544: meso-Tartaric acid + NAD+ <=> Dihydroxyfumarate + NADH + H+ [EC 1.3.1.7]. Enzyme: meso-tartrate dehydrogenase.
- Dihydroxyfumarate <=> 2-Hydroxy-3-oxopropanoate. Reaction R03127: Dihydroxyfumarate <=> 2-Hydroxy-3-oxopropanoate + CO2 [EC 4.1.1.54]. Enzyme: dihydroxyfumarate decarboxylase.
- Reaction R03128: Dihydroxyfumarate <=> 2-Hydroxy-3-oxosuccinate. Non-enzymatic.
- Prostaglandin F2alpha <=> Prostaglandin E2. Reaction R02581: Prostaglandin F2alpha + NADP+ <=> Prostaglandin E2 + NADPH + H+ [EC 1.1.1.184, 1.1.1.189]. Catalysed by carbonyl reductase 1 (CBR1, K00079); carbonyl reductase 2 (CBR2, K00081); carbonyl reductase 3 (CBR3, K00084).
- Prostaglandin E2 <=> Prostaglandin H2. Reaction R02265: Prostaglandin H2 <=> Prostaglandin E2 [EC 5.3.99.3]. Catalysed by microsomal prostaglandin-E synthase 2 (PTGES2, K05309); microsomal prostaglandin-E synthase 1 (PTGES, K15729); cytosolic prostaglandin-E synthase (PTGES3, K15730).
- Prostaglandin A2 <=> Prostaglandin E2. Reaction R02583: Prostaglandin E2 <=> Prostaglandin A2 + H2O.
- N-Trimethyl-2-aminoethylphosphonate <=> CMP-N-trimethyl-2-aminoethylphosphonate. Reaction R02590: CTP + N-Trimethyl-2-aminoethylphosphonate <=> Diphosphate + CMP-N-trimethyl-2-aminoethylphosphonate [EC 2.7.7.15]. Catalysed by choline-phosphate cytidylyltransferase (PCYT1, K00968).
- CMP-N-trimethyl-2-aminoethylphosphonate <=> Diacylglyceryl-N-trimethyl-2-aminoethylphosphonate. Reaction R04922: CMP-N-trimethyl-2-aminoethylphosphonate + 1,2-Diacyl-sn-glycerol <=> CMP + Diacylglyceryl-N-trimethyl-2-aminoethylphosphonate [EC 2.7.8.2]. Catalysed by diacylglycerol cholinephosphotransferase (CHPT1, CPT1, K00994); choline/ethanolamine phosphotransferase (CEPT1, K13644).
- Urate-3-ribonucleoside <=> Urate. Reaction R02646: Urate-3-ribonucleoside + Orthophosphate <=> Urate + alpha-D-Ribose 1-phosphate [EC 2.4.2.16]. Enzyme: urate-ribonucleoside phosphorylase.
- 2-Keto-D-gluconic acid <=> 6-Phospho-2-dehydro-D-gluconate. Reaction R02658: ATP + 2-Keto-D-gluconic acid <=> ADP + 6-Phospho-2-dehydro-D-gluconate [EC 2.7.1.13]. Catalysed by dehydrogluconokinase (kguK, K11441).
- 6-Phospho-2-dehydro-D-gluconate <=> 6-Phospho-D-gluconate. Reaction R02032: 6-Phospho-D-gluconate + NAD+ <=> 6-Phospho-2-dehydro-D-gluconate + NADH + H+ [EC 1.1.1.43]. Catalysed by phosphogluconate 2-dehydrogenase (K00032).
- 6-Phospho-2-dehydro-D-gluconate <=> 6-Phospho-D-gluconate. Reaction R02034: 6-Phospho-D-gluconate + NADP+ <=> 6-Phospho-2-dehydro-D-gluconate + NADPH + H+ [EC 1.1.1.43]. Catalysed by phosphogluconate 2-dehydrogenase (K00032).
- Mannitol <=> D-Mannitol 1-phosphate. Reaction R02704: Protein N(pi)-phospho-L-histidine + Mannitol <=> Protein histidine + D-Mannitol 1-phosphate [EC 2.7.1.197]. Catalysed by mannitol PTS system EIIA component (cmtB, K02798); mannitol PTS system EIICBA or EIICB component (mtlA, cmtA, K02800).
- beta-D-Fructose 2,6-bisphosphate <=> beta-D-Fructose 2-phosphate. Reaction R02730: beta-D-Fructose 2,6-bisphosphate + H2O <=> beta-D-Fructose 2-phosphate + Orthophosphate [EC 3.1.3.54]. Enzyme: fructose-2,6-bisphosphate 6-phosphatase.
- beta-D-Fructose 2-phosphate <=> D-Fructose. Reaction R00872: beta-D-Fructose 2-phosphate + H2O <=> D-Fructose + Orthophosphate [EC 3.1.3.-].
- beta-D-Fructose 2,6-bisphosphate <=> beta-D-Fructose 6-phosphate. Reaction R02731: beta-D-Fructose 2,6-bisphosphate + H2O <=> beta-D-Fructose 6-phosphate + Orthophosphate [EC 3.1.3.46]. Catalysed by 6-phosphofructo-2-kinase / fructose-2,6-biphosphatase 3 (PFKFB3, K01103); fructose-2,6-bisphosphatase (TIGAR, K14634).
- beta-D-Fructose 6-phosphate <=> alpha-D-Glucose 6-phosphate. Reaction R02740: alpha-D-Glucose 6-phosphate <=> beta-D-Fructose 6-phosphate [EC 5.3.1.9]. Catalysed by glucose-6-phosphate isomerase (GPI, pgi, K01810); glucose-6-phosphate isomerase, archaeal (pgi1, K06859); transaldolase / glucose-6-phosphate isomerase (tal-pgi, K13810); glucose/mannose-6-phosphate isomerase (pgi-pmi, K15916).
- Reaction R02749: 2-Deoxy-D-ribose 1-phosphate <=> 2-Deoxy-D-ribose 5-phosphate [EC 5.4.2.7]. Catalysed by phosphopentomutase (deoB, K01839); phosphoglucomutase / phosphopentomutase (PGM2, K15779); phosphopentomutase (ppm, K22199).
- 2-Deoxy-D-ribose 5-phosphate <=> D-Glyceraldehyde 3-phosphate. Reaction R01066: 2-Deoxy-D-ribose 5-phosphate <=> D-Glyceraldehyde 3-phosphate + Acetaldehyde [EC 4.1.2.4]. Catalysed by deoxyribose-phosphate aldolase (deoC, DERA, K01619).
- 2-Deoxy-D-ribose 5-phosphate <=> Deoxyribose. Reaction R02750: 2-Deoxy-D-ribose 5-phosphate + ADP <=> Deoxyribose + ATP [EC 2.7.1.15, 2.7.1.229]. Catalysed by ribokinase (rbsK, RBKS, K00852); deoxyribokinase (deoK, K28747).
- 3-Oxoacyl-[acyl-carrier protein] <=> (3R)-3-Hydroxyacyl-[acyl-carrier protein]. Reaction R02767: (3R)-3-Hydroxyacyl-[acyl-carrier protein] + NADP+ <=> 3-Oxoacyl-[acyl-carrier protein] + NADPH + H+ [EC 1.1.1.100, 1.1.1.-]. Catalysed by 3-oxoacyl-[acyl-carrier protein] reductase (fabG, OAR1, K00059); carbonyl reductase 4 / 3-oxoacyl-[acyl-carrier protein] reductase beta subunit (CBR4, K11539).
- (3R)-3-Hydroxyacyl-[acyl-carrier protein] <=> trans-2,3-Dehydroacyl-[acyl-carrier protein]. Reaction R10208: (3R)-3-Hydroxyacyl-[acyl-carrier protein] <=> trans-2,3-Dehydroacyl-[acyl-carrier protein] + H2O [EC 4.2.1.59, 4.2.1.-]. Catalysed by 3-hydroxyacyl-[acyl-carrier protein] dehydratase / trans-2-decenoyl-[acyl-carrier protein] isomerase (fabA, K01716); 3-hydroxyacyl-[acyl-carrier-protein] dehydratase (fabZ, K02372); UDP-3-O-[3-hydroxymyristoyl] N-acetylglucosamine deacetylase / 3-hydroxyacyl-[acyl-carrier-protein] dehydratase (lpxC-fabZ, K16363); 3-hydroxyacyl-thioester dehydratase, animal type (HTD2, K22540); 3-hydroxyacyl-thioester dehydratase, fungi type (HTD2, K22541).
